E130308A19Rik: innate immunity interactions
Curated in InnateDB. Organism: Mus musculus.

- Egr2 interacts with E130308A19Rik (physical association; E130308A19Rik dna). chromatin immunoprecipitation assay, CD4-positive helper T cell, lymphoid tissue, PMID 23548837